Pathway figure: Discovery of new MD2 inhibitor from chalcone derivatives with anti-inflammatory effects in LPS-induced acute lung injury
Paper: Discovery of new MD2 inhibitor from chalcone derivatives with anti-inflammatory effects in LPS-induced acute lung injury. Yali Zhang, et al. Sci Rep. 2016;6:25130. PMC4846832, Figure 6
Possible Homo sapiens genes, matched automatically to the figure's text: MYD88, IRAK1, TLR4

Caption: . Proposed model of signaling pathway involved in compound 20 preventing LPS-induced TLR4 signaling pathway activation and acute lung injury.
